Type: small molecule
Organism: Homo sapiens

Targets:
[this small molecule] up-regulates the activity of BCR-Dk (complex) by binding. PMID 32323266
[this small molecule] up-regulates the activity of BCR-Dl (complex) by binding. PMID 32323266
[this small molecule] up-regulates the activity of BCR-Mk (complex) by binding. PMID 32323266
[this small molecule] up-regulates the activity of BCR-Ml (complex) by binding. PMID 32323266

Regulator: antigen
Identifier: CHEBI:59132